purine nucleotides degradation I (plants)

Organisms with evidence: Arabidopsis thaliana col, Camellia sinensis, Catharanthus roseus, Glycine max, Lupinus luteus, Solanum tuberosum
Source: MetaCyc
The source copy stores no step order; order and directions below are inferred from shared metabolites.

Reactions in order:
1. H+ + AMP + H2O => IMP + ammonium (EC 3.5.4.17, 3.5.4.6; AMP-DEAMINASE-RXN)
   enzyme: AMP deaminase [Homo sapiens], encoded by AMPD2 (Q01433); activated by ATP (allosteric)
   enzyme: AMP deaminase, gene not recorded; cofactors: ATP; inhibited by GTP
2. IMP + H2O + NAD+ <=> XMP + NADH + H+ (EC 1.1.1.205; IMP-DEHYDROG-RXN)
   enzyme: inosine-5'-monophosphate dehydrogenase [Homo sapiens], encoded by IMPDH1 (P20839); inhibited by mizoribine 5'-monophosphate (competitive)
   enzyme: inosine-5'-monophosphate dehydrogenase, gene not recorded
   enzyme: inosine 5'-monophosphate dehydrogenase [Escherichia coli], encoded by guaB (b2508); activated by K+, Cs+, ammonium, Rb+; inhibited by ATP, GMP (competitive), ribavirin-5'-monophosphate, ppGpp (competitive), 3-deaza-GMP, XMP (competitive); located in cytosol
   enzyme: IMP dehydrogenase, gene not recorded (protein IMP dehydrogenase monomer)
   enzyme: inosine-5'-monophosphate dehydrogenase [Homo sapiens], encoded by IMPDH2 (P12268)
   enzyme: inosine 5'-monophosphate dehydrogenase [Glycine max], encoded by IMPDH
3. XMP + H2O => xanthosine + phosphate (EC 3.1.3.5; XMPXAN-RXN)
   enzyme: XMP phosphohydrolase [Homo sapiens], encoded by NT5E (P21589)
   enzyme: XMP 5'-nucleotidase [Homo sapiens], encoded by NT5C2 (P49902)
4. GMP + H2O => guanosine + phosphate (EC 3.1.3.5; RXN-7609)
   enzyme: 5'-GMP-nucleotidase, gene not recorded (protein 5'-nucleotidase); activated by Mg2+, Cu2+; inhibited by Cd2+, Pb2+, phosphate, cyclic-GMP (competitive), cyclic-AMP (competitive), adenosine (noncompetitive)
   enzyme: guanosine-5'-phosphate phosphohydrolase [Escherichia coli], encoded by yrfG (b3399); cofactors: Mg2+; located in cytosol
   enzyme: GMP 5'-nucleotidase [Homo sapiens], encoded by NT5C2 (P49902)
   enzyme: 5'-GMP-nucleotidase [Saccharomyces cerevisiae], encoded by PHM8 (YER037W)
5. H+ + H2O + guanosine => ammonium + xanthosine (EC 3.5.4.15; GUANOSINE-DEAMINASE-RXN)
   enzyme: guanosine deaminase, gene not recorded; inhibited by Zn2+, Cu2+, Cd2+, p-chloromercuribenzoate, Pb2+
6. xanthosine + H2O => D-ribofuranose + xanthine (EC 3.2.2.1; RXN0-363)
   enzyme: xanthosine nucleosidase [Escherichia coli], encoded by rihC (b0030); located in cytosol
   enzyme: xanthosine nucleosidase, gene not recorded (protein purine nucleosidase)
   enzyme: xanthosine nucleosidase [Arabidopsis thaliana], encoded by NSH1 (At2g36310); located in cytosol
   follows step 3
7. IMP + H2O => inosine + phosphate (EC 3.1.3.99, 3.1.3.5; RXN-7607)
   enzyme: inosine-5'-phosphate phosphohydrolase [Escherichia coli], encoded by yrfG (b3399); cofactors: Mg2+; located in cytosol
   enzyme: IMP 5'-nucleotidase [Homo sapiens], encoded by NT5C2 (P49902); cofactors: Mg2+, Zn2+, Co2+; activated by GTP (allosteric), 2,3-diphospho-D-glycerate (allosteric), dATP (allosteric), ATP (allosteric); inhibited by phosphate
   enzyme: inosine-5'-phosphate nucleotidase, gene not recorded (protein 5'-nucleotidase); activated by Mg2+, Cu2+; inhibited by cyclic-GMP (competitive), adenosine (noncompetitive), cyclic-AMP (competitive), phosphate
   enzyme: IMP phosphatase [Escherichia coli], encoded by phoA (b0383); located in periplasm (sensu Gram-negative Bacteria)
   enzyme: inosine 5'-phosphate 5' nucleotidase [Saccharomyces cerevisiae], encoded by ISN1 (YOR155C); cofactors: Mg2+
   follows step 1
8. inosine + H2O => D-ribofuranose + hypoxanthine (EC 3.2.2.2; INOSINE-NUCLEOSIDASE-RXN)
   enzyme: inosine nucleosidase [Arabidopsis thaliana], encoded by NSH1 (At2g36310); located in cytosol
   enzyme: inosine nucleosidase [Escherichia coli], encoded by rihC (b0030); located in cytosol
   enzyme: inosine nucleosidase, gene not recorded (protein purine nucleosidase)
9. hypoxanthine + NAD+ + H2O => xanthine + NADH + H+ (EC 1.17.1.4; RXN-7682)
   enzyme: hypoxanthine dehydrogenase [Homo sapiens], encoded by XDH (P47989), XDH
   enzyme: hypoxanthine hydroxylase, gene not recorded (protein purine hydroxylase α subunit + purine hydroxylase β subunit + purine hydroxylase γ subunit + purine hydroxylase δ subunit); cofactors: a [2Fe-2S] iron-sulfur cluster, FAD, MoO2-molybdopterin cofactor
   enzyme: hypoxanthine hydroxylase [Escherichia coli], encoded by xdhA (b2866) + xdhB (b2867) + xdhC (b2868)
   enzyme: hypoxanthine dehydrogenase [Arabidopsis thaliana], encoded by XDH1 (At4g34890); inhibited by allopurinol, potassium cyanide, p-hydroxymercuribenzoate
   enzyme: hypoxanthine dehydrogenase [Rattus norvegicus], encoded by Xdh (P22985); cofactors: a [2Fe-2S] iron-sulfur cluster, MoO2-molybdopterin cofactor, FAD
10. guanosine + H2O => D-ribofuranose + guanine (EC 3.2.2.1; RXN0-366)
   enzyme: guanosine deaminase, gene not recorded
   enzyme: guanosine nucleosidase, gene not recorded (protein purine nucleosidase)
   enzyme: guanosine nucleosidase [Trypanosoma vivax], encoded by F311701 (Q9GPQ4)
   follows step 4
11. H+ + H2O + guanine => ammonium + xanthine (EC 3.5.4.3; GUANINE-DEAMINASE-RXN)
   enzyme: guanine deaminase [Escherichia coli], encoded by guaD (b2883); cofactors: Zn2+; inhibited by o-phenanthroline; located in cytosol
   enzyme: guanine deaminase, gene not recorded
   enzyme: guanine deaminase [Drosophila melanogaster], encoded by DhpD (CG18143); inhibited by guanosine, adenine, lumazine, allopurinol, fluoride, p-chloromercuribenzoate, adenosine
   enzyme: guanine deaminase [Homo sapiens], encoded by GDA (Q9Y2T3); cofactors: Zn2+; activated by Mn2+; inhibited by 5-amino-4-imidazolecarboxyamide (competitive), p-hydroxymercuribenzoate (noncompetitive)
   enzyme: guanine deaminase, gene not recorded; inhibited by Zn2+
12. xanthine + NAD+ + H2O <=> urate + NADH + H+ (EC 1.17.1.4; RXN0-901)
   enzyme: xanthine dehydrogenase [Arabidopsis thaliana], encoded by XDH1 (At4g34890); inhibited by potassium cyanide, allopurinol, p-hydroxymercuribenzoate
   enzyme: xanthine dehydrogenase [Homo sapiens], encoded by XDH (P47989), XDH
   enzyme: xanthine:NAD+ oxidoreductase, gene not recorded (protein xanthine dehydrogenase subunit); cofactors: Se0, FAD, MoO2-molybdopterin cofactor, Fe3+
   enzyme: xanthine dehydrogenase [Rattus norvegicus], encoded by Xdh (P22985); cofactors: a [2Fe-2S] iron-sulfur cluster, MoO2-molybdopterin cofactor, FAD
   enzyme: xanthine dehydrogenase, gene not recorded; cofactors: FMN, Mo2+
   enzyme: xanthine dehydrogenase [Mus musculus], encoded by Xdh (Q00519)
   enzyme: xanthine dehydrogenase, gene not recorded (protein xanthine dehydrogenase α subunit + xanthine dehydrogenase β subunit + xanthine dehydrogenase γ subunit); cofactors: Se0, FAD, an iron-sulfur cluster, MoO2-molybdopterin cofactor; inhibited by hydrogen cyanide
   enzyme: xanthine dehydrogenase, gene not recorded
   enzyme: xanthine:NAD+ oxidoreductase [Escherichia coli], encoded by xdhA (b2866) + xdhB (b2867) + xdhC (b2868); cofactors: cytidylyl molybdenum cofactor
   follows step 6, 9

Genes (23): AMPD2, IMPDH1, guaB, IMPDH2, IMPDH, NT5E, NT5C2, yrfG, PHM8, rihC, NSH1, phoA, ISN1, XDH, xdhA, xdhB, xdhC, XDH1, Xdh, F311701, guaD, DhpD, GDA

Identifier: PWY-5044
Synonyms: purine nucleotide catabolism (aerobic)
Pathway class: Purine Nucleotide Degradation
Part of: superpathway of purines degradation in plants
Sub-pathways: superpathway of guanosine nucleotides degradation (plants); adenosine nucleotides degradation I
Linked pathways: urate -> urate conversion to allantoin I
Expected taxonomic range: Embryophyta
References: PMID 9414545, 14726515, 14725335

Summary:
In most plants, purine nucleotides are completely degraded to CO2 and ammonia via the ureides (S)-(+)-allantoin and allantoate. This degradation proceeds via the intermediates xanthine and urate.

The initial step of AMP degradation is the conversion of AMP to IMP, which is converted to xanthine in two alternative routes, via xanthosine or hypoxanthine. The initial step of GMP degradation is the conversion of GMP to guanosine, which is also degraded to xanthine in two ways, via guanine or xanthosine.

Studies in tea leaves and cultured Catharanthus roseus cells showed that guanosine deaminase activity was much higher than that of guanine deaminase [Ashihara97]. It indicates the degradation pathway of GMP via xanthosine is likely to be the major route. Xanthine is then converted to urate by xanthine dehydrogenase [PMID 14726515].

The product of this pathway, urate, is converted to to (S)-(+)-allantoin as described in urate degradation to allantoin I.

The plant pathway is very similar to that found in mammals. However, mammals do not have the enzyme guanosine deaminase (EC 3.5.4.15) [PMID 14725335] (see purine nucleotides degradation II (aerobic)).
